Caption: Pathway for serine, glycine, threonine, cysteine, and lysine biosynthesis and tricarboxylic acid (TCA) cycle in Dehalococcoides strain CBDB1 inferred from annotation of the genome and isotope labeling patterns. Colors indicate that the carbon was synthesized from the C-1 of acetate (green), from the C-2 of acetate (red), or from bicarbonate (blue). EC numbers in red mark genes that have not been annotated in CBDB1, so far.
Paper: Stable Isotope Peptide Mass Spectrometry To Decipher Amino Acid Metabolism in Dehalococcoides Strain CBDB1. Ernest Marco-Urrea, et al. J Bacteriol. 2012 Aug;194(16):4169-4177. PMC3416212, F2
Pathway figure: Pathway for serine, glycine, threonine, cysteine, and lysine biosynthesis and tricarboxylic acid (TCA) cycle in Dehalococcoides strain CBDB1 inferred from annotation of the genome and isotope labeling patterns
